Undecaprenyl-phosphate 4-deoxy-4-formamido-L-arabinose transferase (gene ARNC, UniProt A1ADA6, HMDBP13778); also called Undecaprenyl-phosphate Ara4FN transferase, Ara4FN transferase

Organism: Escherichia coli APEC O1
EC: 2.4.2.53
Specific function: Catalyzes the transfer of 4-deoxy-4-formamido-L-arabinose from UDP to undecaprenyl phosphate. The modified arabinose is attached to lipid A and is required for resistance to polymyxin and cationic antimicrobial peptides.
Domains: Glycos_transf_2 (PF00535)

Pathways
4-amino-4-deoxy-alpha-L-arabinose undecaprenyl phosphate biosynthesis; Amino sugar and nucleotide sugar metabolism (map00520); Cationic antimicrobial peptide (CAMP) resistance (map01503); lipopolysaccharide biosynthesis

Associated metabolites
Lipopolysaccharide; Polymyxin

Gene Ontology
Biological process: lipid A biosynthetic process; 4-amino-4-deoxy-alpha-L-arabinopyranosyl undecaprenyl phosphate biosynthetic process; lipopolysaccharide biosynthetic process; response to antibiotic
Cellular component: plasma membrane; integral to membrane
Molecular function: phosphotransferase activity, for other substituted phosphate groups; undecaprenyl-phosphate 4-deoxy-4-formamido-L-arabinose transferase activity

References
PMID 17293413